yatein biosynthesis I

4 reactions in ModelSEED biochemistry, ordered through shared intermediates.

1. unnamed reaction (rxn45933): O2 + Matairesinol + Reduced flavin <=> 2 H2O + H+ + Flavin + ((3R,4R)-4-(2H-1,3-benzodioxol-5-ylmethyl)-3-[(4-hydroxy-3-methoxyphenyl)methyl]oxolan-2-one. EC 1.14.19.72
2. pluviatolide methyltransferase (rxn47609): S-Adenosyl-L-methionine + ((3R,4R)-4-(2H-1,3-benzodioxol-5-ylmethyl)-3-[(4-hydroxy-3-methoxyphenyl)methyl]oxolan-2-one <=> S-Adenosyl-homocysteine + H+ + (-)-5'-desmethoxy-yatein. EC 2.1.1.323
3. unnamed reaction (rxn44567): O2 + Reduced flavin + (-)-5'-desmethoxy-yatein <=> H2O + H+ + Flavin + (-)-5'-demethylyatein. EC 1.14.14.131
4. unnamed reaction (rxn42203): S-Adenosyl-L-methionine + (-)-5'-demethylyatein <=> S-Adenosyl-homocysteine + H+ + Dihydroanhydropodorhizol. EC 2.1.1.330

Classes: Yatein Biosynthesis; Lignan Biosynthesis; Phenylpropanoid Derivative Biosynthesis; Secondary Metabolite Biosynthesis